sphinganine + hexadecanoyl-CoA = N-hexadecanoylsphinganine + CoA + H(+)
Rhea reaction RHEA:36539

Left side:
- sphinganine [sphinganine(1+)]: CHEBI:57817; formula C18H40NO2, charge 1; SMILES CCCCCCCCCCCCCCC[C@@H](O)[C@@H]([NH3+])CO
- hexadecanoyl-CoA [palmitoyl-CoA(4−)]: CHEBI:57379; formula C37H62N7O17P3S, charge -4; SMILES CCCCCCCCCCCCCCCC(=O)SCCNC(=O)CCNC(=O)[C@H](O)C(C)(C)COP(=O)([O-])OP(=O)([O-])OC[C@H]1O[C@@H](n2cnc3c(N)ncnc32)[C@H](O)[C@@H]1OP(=O)([O-])[O-]
Right side:
- N-hexadecanoylsphinganine: CHEBI:67042; formula C34H69NO3, charge 0; SMILES CCCCCCCCCCCCCCCC(=O)N[C@@H](CO)[C@H](O)CCCCCCCCCCCCCCC
- CoA [coenzyme A(4−)]: CHEBI:57287; formula C21H32N7O16P3S, charge -4; SMILES CC(C)(COP(=O)([O-])OP(=O)([O-])OC[C@H]1O[C@@H](n2cnc3c(N)ncnc32)[C@H](O)[C@@H]1OP(=O)([O-])[O-])[C@@H](O)C(=O)NCCC(=O)NCCS
- H(+) [hydron]: CHEBI:15378; formula H, charge 1; SMILES [H+]
Reaction SMILES (left to right): CCCCCCCCCCCCCCC[C@@H](O)[C@@H]([NH3+])CO.CCCCCCCCCCCCCCCC(=O)SCCNC(=O)CCNC(=O)[C@H](O)C(C)(C)COP(=O)([O-])OP(=O)([O-])OC[C@H]1O[C@@H](N2C=NC3=C2N=CN=C3N)[C@H](O)[C@@H]1OP(=O)([O-])[O-]>>CCCCCCCCCCCCCCCC(=O)N[C@@H](CO)[C@H](O)CCCCCCCCCCCCCCC.CC(C)(COP(=O)([O-])OP(=O)([O-])OC[C@H]1O[C@@H](N2C=NC3=C2N=CN=C3N)[C@H](O)[C@@H]1OP(=O)([O-])[O-])[C@@H](O)C(=O)NCCC(=O)NCCS.[H+]
Status: approved, chemically balanced.
Cross-references: MetaCyc RXN-20367
Specific form of: sphinganine + a fatty acyl-CoA = an N-acylsphinganine + CoA + H(+) (RHEA:34735); a sphingoid base + hexadecanoyl-CoA = an N-hexadecanoyl-sphingoid base + CoA + H(+) (RHEA:61472)

Enzymes curated in Swiss-Prot (8 proteins, 4 organisms):
- Arabidopsis thaliana (Mouse-ear cress): LOH2, Ceramide synthase LOH2 (Q9LJK3; physiological direction left-to-right; experimental; PMID:21666002, PMID:21883234, PMID:26635357)
- Homo sapiens (Human): CERS6, Ceramide synthase 6 (Q6ZMG9; physiological direction left-to-right; experimental; PMID:17977534, PMID:23530041, PMID:26887952, PMID:31916624, PMID:39528795); CERS5, Ceramide synthase 5 (Q8N5B7; physiological direction left-to-right; experimental; PMID:16951403, PMID:18541923, PMID:22144673, PMID:22661289, PMID:23530041, PMID:26887952, PMID:29632068, PMID:31916624); CERS2, Ceramide synthase 2 (Q96G23; physiological direction left-to-right; experimental; PMID:12869556)
- Mus musculus (Mouse): Cers6, Ceramide synthase 6 (Q8C172; physiological direction left-to-right; experimental; PMID:15823095, PMID:18541923, PMID:31150623); Cers2, Ceramide synthase 2 (Q924Z4; physiological direction left-to-right; by similarity); Cers5, Ceramide synthase 5 (Q9D6K9; physiological direction left-to-right; experimental; PMID:12912983, PMID:15823095, PMID:17977534)
- Bos taurus (Bovine): CERS2, Ceramide synthase 2 (Q3ZBF8; physiological direction left-to-right; by similarity)

Literature: PMID:23530041, PMID:22144673, PMID:31916624, PMID:12869556, PMID:26635357, PMID:22661289
